One subsystem of iECP_1309, a genome-scale metabolic model of Escherichia coli 536: 3 reactions and 3 genes.

- 2 H2O + Nicotinamide adenine dinucleotide + Piperideine => 5-Aminopentanoate + H+ + Nicotinamide adenine dinucleotide - reduced in the cytosol. Piperideine dehydrogenase (EC 1.5.1), encoded by ECP_3215.
- H2O + Nicotinamide adenine dinucleotide + 5-Oxopentanoate <=> Glutarate + 2 H+ + Nicotinamide adenine dinucleotide - reduced in the cytosol. Glutarate-semialdehyde:NAD+ oxidoreductase (EC 1.2.1.20), encoded by ECP_2624.
- ATP + Coenzyme A + Glutarate => ADP + Glutaryl-CoA mitochondria + Phosphate in the cytosol. Glutaryl-CoA synthetase (EC 6.2.1.6), encoded by ECP_0740.

Genes: ECP_0740, ECP_3215, ECP_2624

Subsystem: Lysine Metabolism